MNXR183527: reaction in the MetaNetX namespace

Reaction: Peptides-holder = signal-peptide + H2O
Not balanced or not checked.
Compounds:
- Peptides-holder (MNXM1091371; seedM:cpd36163), C2H3NO2*2, charge 0, SMILES [*][NH2+][C@@H]([*])C(=O)[O-]
- signal-peptide (MNXM681412; seedM:cpd29659)
- H2O (WATER; mnx:WATER), H2O, charge 0, SMILES [H]O[H]

The same reaction in each source database:
- ModelSEED rxn40524: H2O + signal-peptide = Peptides-holder
